Regulon: dhaR regulon
Organism: Escherichia coli str. K-12 substr. MG1655
Source: Abasy Atlas
Regulator gene: b1201, DNA-binding transcriptional dual regulator DhaR

Activated targets (3):
- dhaK (b1200), dihydroxyacetone kinase subunit K: strong evidence
- dhaM (b1198), dihydroxyacetone kinase subunit M: strong evidence
- dhaL (b1199), dihydroxyacetone kinase subunit L: strong evidence

Repressed targets (1):
- dhaR (b1201), DhaR DNA-binding transcriptional dual regulator: strong evidence
